platensicyl-CoA (cpd46972) in ModelSEED biochemistry

formula C38H52N7O19P3S, charge -4, mass 1035.846; SMILES CC(C)(COP(=O)([O-])OP(=O)([O-])OC[C@H]1O[C@@H](n2cnc3c(N)ncnc32)[C@H](O)[C@@H]1OP(=O)([O-])[O-])[C@@H](O)C(=O)NCCC(=O)NCCSC(=O)CC[C@]1(C)C(=O)C=C[C@]23C[C@H]4C[C@H](O[C@@]4(C)C2)[C@H]31; InChIKey NJPPLNNFZLKDCZ-ULEQGNNASA-J

MetaCyc CPD-23574

Consumed in:
- Propionyl-CoA + platensicyl-CoA <=> CoA + 3-oxo-homoplatensic-CoA (rxn58399)
- platensicyl-CoA + 3-amino-2,4-dihydroxybenzoylsulfanide <=> CoA + thioplatensimycin (rxn58792)